Candidate Homo sapiens genes, from OCR of the figure and alias matching: AFMID, KYNU, KMO, AHR, SLC7A5, SLC1A5

Caption: Abnormal Expression of Tryptophan Metabolism in Cancers and Its Correlation with Clinicopathological Features and Prognosis Differentially abnormal expression of tryptophan metabolism and related molecules involved in cancer progression and patient outcomes. Critical enzymes in the tryptophan metabolism pathway, such as indoleamine 2,3-dioxygenase (IDO), tryptophan 2,3-dioxygenase (TDO), kynurenine 3-monooxygenase (KMO), kynureninase (KYNU), tryptophan hydroxylase (TPH), play significant roles in regulating tryptophan breakdown. Transporters such as solute carrier family proteins (SLC1A5, SLC7A5) and the serotonin transporter (SERT) facilitate cellular uptake and signaling of tryptophan and its metabolites, while the aryl hydrocarbon receptor (AHR) mediates biological effects of tryptophan-derived metabolites. These enzymes, transporters, and receptors are frequently found to be upregulated or downregulated in various cancers such as glioma, melanoma, lymphoma, and cancers of the digestive system, breast, and lung. The altered expression levels of these molecules are closely associated with clinicopathological features, including tumor grade, stage, size, and lymph node metastasis. Elevated or reduced levels of tryptophan metabolism-related molecules reflect the imbalance in tryptophan metabolism that influence disease progression. Furthermore, abnormal tryptophan metabolism and its associated molecules are strongly correlated with patient prognosis, usually as demonstrated by Kaplan-Meier survival curves. These alterations in tryptophan metabolism show a significant relationship with key prognostic indicators such as overall survival, relapse-free survival, and progression-free survival, suggesting that dysregulated tryptophan metabolism could serve as a prognostic biomarker and therapeutic target in cancer
Paper: Molecular mechanisms and therapeutic significance of Tryptophan Metabolism and signaling in cancer. Jing Yan, et al. Mol Cancer. 2024;23(NA). PMC11523861, F3
Pathway figure: Molecular mechanisms and therapeutic significance of Tryptophan Metabolism and signaling in cancer
